guggulu extract
Rattus norvegicus, Comparative Toxicogenomics Database, MeSH C018562

Interactions in context:
- guggulu extract inhibits the reaction [1-Methyl-4-phenyl-1,2,3,6-tetrahydropyridine results in increased expression of DDIT3 protein] (PMID 22940226)
- guggulu extract inhibits the reaction [1-Methyl-4-phenyl-1,2,3,6-tetrahydropyridine results in decreased expression of IL1A mRNA] (PMID 22940226)
- guggulu extract inhibits the reaction [1-Methyl-4-phenyl-1,2,3,6-tetrahydropyridine results in increased expression of IL1B mRNA] (PMID 22940226)
- guggulu extract inhibits the reaction [1-Methyl-4-phenyl-1,2,3,6-tetrahydropyridine results in decreased expression of IL6 mRNA] (PMID 22940226)
- guggulu extract inhibits the reaction [1-Methyl-4-phenyl-1,2,3,6-tetrahydropyridine results in increased expression of NOS2 protein] (PMID 22940226)
- guggulu extract inhibits the reaction [1-Methyl-4-phenyl-1,2,3,6-tetrahydropyridine results in increased expression of PTGS2 protein] (PMID 22940226)
- guggulu extract inhibits the reaction [1-Methyl-4-phenyl-1,2,3,6-tetrahydropyridine affects the localization of RELA protein] (PMID 22940226)
- guggulu extract inhibits the reaction [1-Methyl-4-phenyl-1,2,3,6-tetrahydropyridine results in increased expression of TNF mRNA] (PMID 22940226)
